Organism: Homo sapiens
Source: PhosphoSitePlus kinase-substrate dataset
Notation: residue and position, then seven residues on each side, with modifiable residues in lower case

Substrates (34):
- TOB2 (transducer of ERBB2, 2): S254 PAPQSQLsPNAKEFV in PAM2 (in vivo)
- MEF2D (myocyte enhancer factor 2D): S98 KGFNGCDsPEPDGED in HJURP_C (in vitro); S110 GEDsLEQsPLLEDKy in HJURP_C (in vitro)
- WDR77 (WD repeat domain 77): S264 CVTGLVFsPHSVPFL (in vitro); S306 FVRDATWsPLNHSLL (in vitro); T5 ___MRkEtPPPLVPP (in vitro)
- TP53 (tumor protein p53): R249 CMGGMNRrPILTIIT in P53 (in vivo and in vitro)
- RBL2 (RB transcriptional corepressor like 2): T401 SKALRIStPLtGVRY (in vivo); S672 tLyDRySsPPAsTtR (in vivo); S1035 NMDAPPLsPyPFVRt (in vivo)
- FOXO1 (forkhead box O1): S249 EGGkSGksPrRrAAs (in vivo and in vitro)
- FLNA (filamin A): S2152 tRRRRAPsVANVGsH in Filamin (in vivo); S1459 kCsGPGLsPGMVRAN in Filamin (in vivo)
- DNMT1 (DNA methyltransferase 1): S127 VGMADANsPPKPLsk (in vitro); S954 TFNIKLSsPVkRPRk in BAH (in vitro)
- KAT2A (lysine acetyltransferase 2A): T272 LNYWKLEtPAQFRQR in PCAF_N (in vivo and in vitro); S372 EEIYGANsPIWESGF (in vivo and in vitro)
- RUNX3 (RUNX family transcription factor 3): S356 SSSGGDRsPTRMLAS in RunxI (in vivo and in vitro)
- CDC25A (cell division cycle 25A): S40 ASAAGGLsPVTNLTV (in vitro)
- TSC2 (TSC complex subunit 2): S1452 LPSssPRsPsGLrPr (in vivo and in vitro); S1217 MSLENPLsPFSSDIN (in vivo)
- TFE3 (transcription factor binding to IGHM enhancer 3): S246 PTGSAPNsPMALLTI in MITF_TFEB_C_3_N (in vivo and in vitro)
- RPRM (reprimo, TP53 dependent G2 arrest mediator homolog): S98 LVKDRRPsKEVEAVV (in vivo and in vitro)
- RUNX2 (RUNX family transcription factor 2): S465 MVPGGDRsPSRMLPP in RunxI (in vivo)
- GATA4 (GATA binding protein 4): S105 AYTPPPVsPRFsFPG in GATA-N (in vivo and in vitro)
- SMAD3 (SMAD family member 3): T179 PQSNIPEtPPPGYLS (in vivo, mouse kinase); S213 NLsPNPMsPAHNNLD (in vivo, mouse kinase); T8 MSSILPFtPPIVkRL (in vivo, mouse kinase); T179 PQSNIPEtPPPGYLS (in vivo); S213 NLsPNPMsPAHNNLD (in vivo); S208 DAGsPNLsPNPMsPA (in vivo); S204 NHSMDAGsPNLsPNP (in vivo); T8 MSSILPFtPPIVkRL (in vivo)
- SOD2 (superoxide dismutase 2): S106 SIFWTNLsPNGGGEP in Sod_Fe_N (in vivo and in vitro)
- SPOP (speckle type BTB/POZ protein): S6 __MSRVPsPPPPAEM (in vitro)
- RASSF1 (Ras association domain family member 1): S203 TsVRRRtsFYLPKDA in RA (in vivo and in vitro)
- PELP1 (proline, glutamate and leucine rich protein 1): S477 ADALKLRsPRGsPDG in NUC202 (in vivo and in vitro)
- TCF3 (transcription factor 3): S245 PMLGGGSsPLPLPPG (in vitro); S139 LNsPGPLsPsGMKGT (in vitro)
- CELF1 (CUGBP Elav-like family member 1): S302 TSSGSsPsSSSSNSV (in vitro)
- TP73 (tumor protein p73): T86 AASASPYtPEHAASV (in vivo)
- VCP (valosin containing protein): S664 LkANLRksPVAkDVD (in vitro); T509 kFLkFGMtPskGVLF (in vitro)
- CDKN1A (cyclin dependent kinase inhibitor 1A): S98 GGRRPGTsPALLQGT (in vitro); S130 sGEQAEGsPGGPGDs (in vitro)
- TFEB (transcription factor EB): S467 KASsRRssFsMEEGD in DUF3371 (in vitro); T331 RVHGLPttsPsGMNM in DUF3371 (in vitro); S142 AGNsAPNsPMAMLHI in MITF_TFEB_C_3_N (in vivo and in vitro); S114 HIsPAQGsPkPPPAA in MITF_TFEB_C_3_N (in vitro)
- FOXM1 (forkhead box M1): T510 EDSSQsPtPRPKKSy (in vitro); T611 ETLPISstPSkSVLP (in vivo and in vitro); S508 sWEDSSQsPtPRPKK (in vitro); S522 KSySGLRsPtRCVSE (in vitro); T627 tPEsWRLtPPAKVGG (in vivo and in vitro); S704 IDVPKPGsPEPQVSG (in vitro); S489 PPLEEWPsPAPSFkE (in vivo and in vitro); S4 ____MKTsPRRPLIL (in vivo); T600 EVGGPFKtPIkETLP (in vitro); T620 SkSVLPRtPEsWRLt (in vivo and in vitro); S451 LLFGEGFsPLLPVQT (in vitro); S35 SEEEPKRsPAQQEsN (in vivo)
- RB1 (RB transcriptional corepressor 1): S780 strPPtLsPIPHIPr in Rb_C (in vivo and in vitro); T356 DsFEtQRtPRksNLD (in vitro); T826 LPtPtkMtPRsRILV in Rb_C (in vitro); S795 sPykFPssPLrIPGG in Rb_C (in vitro); T252 PINGsPRtPRRGQNR (in vivo and in vitro); S788 PIPHIPrsPykFPss in Rb_C (in vitro); S249 AVIPINGsPRtPRRG (in vivo and in vitro); S612 MyLsPVRsPKKKGsT (in vitro); T373 VNVIPPHtPVRTVMN in RB_A (in vitro); S608 tAADMyLsPVRsPKK (in vitro); S807 PGGNIyIsPLksPyk in Rb_C (in vivo and in vitro); S811 IyIsPLksPykIsEG in Rb_C (in vivo and in vitro)
- MDM4 (MDM4 regulator of p53): S314 TECKKFNsPSKRYCF in zf-RanBP (in vitro)
- RBL1 (RB transcriptional corepressor like 1): S975 HIKQQPGsPRRIsQQ in Rb_C (in vitro); T369 KRSFAPstPLtGRRY (in vitro); S640 RRDMQPLsPIsVHER (in vitro); S964 MMDAPPLsPFPHIKQ in Rb_C (in vitro)
- FLCN (folliculin): S571 HLMSTVRsPTASESR (in vivo and in vitro); S73 GAsVEsssPGPKKSD (in vivo and in vitro); S62 NSRMRAHsPAEGAsV (in vivo and in vitro)
- EGLN2 (egl-9 family hypoxia inducible factor 2): S130 EDGGDAPsPsKRPWA (in vivo)
- BRCA1 (BRCA1 DNA repair associated): S632 LVVSRNLsPPNCTEL (in vivo and in vitro)

Kinase: CDK4 (cyclin dependent kinase 4)
